Organism: Salmonella typhimurium

Sub-pathway: prephenate from chorismate
Step 1 of 1: Monofunctional chorismate mutase, gene aroQ, UniProt Q93LJ4, EC 5.4.99.5
  chorismate = prephenate [RHEA:13897] PMID:11532214
  Location: Periplasm
  Function: Catalyzes the Claisen rearrangement of chorismate to prephenate.
  Evidence for the pathway: by similarity

Pathway: prephenate biosynthesis (metabolic intermediate biosynthesis) in Salmonella typhimurium.
